SOS1 (son of sevenless homolog 1 (Drosophila))
Signalling relations curated in SPIKE. Organism: Homo sapiens.

Member of: Eps8-Abi1-Sos1 (complex); RASGEFs (family); SOS1/2 (family)
Upstream: GRB2 activates (+) SOS1. Extracted automatically from Kegg XML filespath:hsa04510 [Dunn 2005, PMID 15746962]
Upstream: PIP3 activates (+) the regulation of RAC1 by Eps8-Abi1-Sos1 by mrna stability, acting on SOS1 [Innocenti 2003, PMID 12515821]
Upstream: PI3K - p85 activates (+) the regulation of RAC1 by Eps8-Abi1-Sos1 by mrna stability, acting on SOS1 [Innocenti 2003, PMID 12515821]
Upstream: ABL1 activates (+) SOS1 by phosphorylation [Sini 2004, PMID 15039778] [Colicelli 2010, PMID 20841568]
Downstream: SOS1 activates (+) HRAS. Extracted automatically from Kegg XML filespath:hsa04510
Downstream: SOS1 activates (+) the regulation of GTP-Ras by GDP-Ras, acting on Ras GTPases [Dunn 2005, PMID 15746962]
Interacts with: EGFR (IP) [PMID 16713569]; NCK1 (Y2H) [PMID 17145710, 17474147]; PTPN11 [PMID 9344843]; CD19 [PMID 10706702]; PIK3R1 [PMID 17474147]; SH3KBP1 (IP) [PMID 16713569]; CRK [PMID 8810325, 17474147]; CRKL [PMID 8943292]; SH3BP5 (Y2H) [PMID 17145710]; SRC [PMID 17474147]; SPTAN1 (Y2H) [PMID 20936779]; SNX18 (Y2H) [PMID 17145710]; HRAS (IP) [PMID 9447984, 16713569]; SHC1 [PMID 8021500]; GRB2 (IP) [PMID 7527391, 7629168, 9344843, 16713569]; HDLBP (Y2H) [PMID 20936779]; ERBB2 (IP) [PMID 16713569]; ABI1 [PMID 10499589]; LAT2 [PMID 12486104]; FYN (IP) [PMID 16713569, 17474147]; ITSN2 (Y2H) [PMID 20936779]; LAT (IP) [PMID 16713569]; HCK (Y2H) [PMID 17145710]; NCK2 (IP) [PMID 16713569]; SNX9 (Y2H) [PMID 17145710]
Interacts with: PLCG1 (IP) [PMID 10913276, 12084069, 16713569, 17474147]; CD2AP (Y2H) [PMID 17145710]; GRAP (IP) [PMID 8995379, 16713569]; PACSIN3 (Y2H) [PMID 17145710]; ITSN1 [PMID 10716926]